Pathway: L-isoleucine biosynthesis
Organism: Corynebacterium efficiens (strain DSM 44549 / YS-314 / AJ 12310 / JCM 11189 / NBRC 100395)

Class: Amino-acid biosynthesis

Sub-pathway: L-isoleucine from 2-oxobutanoate
Step 2 of 4: Ketol-acid reductoisomerase (NADP(+)), gene ilvC (CE1367), UniProt Q8FPX1, EC 1.1.1.86
  (2R)-2,3-dihydroxy-3-methylbutanoate + NADP(+) = (2S)-2-acetolactate + NADPH + H(+) [RHEA:22068]
  (2R,3R)-2,3-dihydroxy-3-methylpentanoate + NADP(+) = (S)-2-ethyl-2-hydroxy-3-oxobutanoate + NADPH + H(+) [RHEA:13493]
  Cofactors: Mg(2+)
  Evidence for the pathway: by sequence model
Step 3 of 4: Dihydroxy-acid dehydratase 1, gene ilvD1 (CE1362), UniProt Q8FPX6, EC 4.2.1.9
  (2R)-2,3-dihydroxy-3-methylbutanoate => 3-methyl-2-oxobutanoate + H2O [RHEA:24809]
  (2R,3R)-2,3-dihydroxy-3-methylpentanoate => (S)-3-methyl-2-oxopentanoate + H2O [RHEA:27694]
  Cofactors: [2Fe-2S] cluster, Mg(2+)
  Function: Functions in the biosynthesis of branched-chain amino acids. Catalyzes the dehydration of (2R,3R)-2,3-dihydroxy-3-methylpentanoate (2,3-dihydroxy-3-methylvalerate) into 2-oxo-3-methylpentanoate (2-oxo-3-methylvalerate) and of (2R)-2,3-dihydroxy-3-methylbutanoate (2,3-dihydroxyisovalerate) into 2-oxo-3-methylbutanoate (2-oxoisovalerate), the penultimate precursor to L-isoleucine and L-valine, respectively.
  Evidence for the pathway: by sequence model
Step 3 of 4: Dihydroxy-acid dehydratase 2, gene ilvD2 (CE2439), UniProt Q8FMR1, EC 4.2.1.9
  (2R)-2,3-dihydroxy-3-methylbutanoate => 3-methyl-2-oxobutanoate + H2O [RHEA:24809]
  (2R,3R)-2,3-dihydroxy-3-methylpentanoate => (S)-3-methyl-2-oxopentanoate + H2O [RHEA:27694]
  Cofactors: [2Fe-2S] cluster, Mg(2+)
  Function: Functions in the biosynthesis of branched-chain amino acids. Catalyzes the dehydration of (2R,3R)-2,3-dihydroxy-3-methylpentanoate (2,3-dihydroxy-3-methylvalerate) into 2-oxo-3-methylpentanoate (2-oxo-3-methylvalerate) and of (2R)-2,3-dihydroxy-3-methylbutanoate (2,3-dihydroxyisovalerate) into 2-oxo-3-methylbutanoate (2-oxoisovalerate), the penultimate precursor to L-isoleucine and L-valine, respectively.
  Evidence for the pathway: by sequence model
